Drug: Hangeshashinto extract (JP19)
KEGG drug D07033
Also called: Hangeshashinto

## Properties
Component: Pinellia tuber, Scutellaria root, Jujube, Glycyrrhiza, Ginseng, Coptis rhizome, (Processed ginger | Ginger)

## Efficacy
Anti-inflammatory, Digestant, Sedative, Stomachic

## Classification
Therapeutic category of drugs in Japan > 5  Crude drugs and Chinese medicine formulations > 52  Traditional Chinese medicines > 520  Traditional Chinese medicines > 5200  Traditional Chinese medicines
Classification of Japanese OTC drugs > Kampo preparations > 78 Kampo formulas (210 formulas)
Risk category of Japanese OTC drugs > Second-class OTC drugs > TCM formulas > Hangeshashinto
Traditional Chinese Medicine in Japan > Formulas > Formulas for stomach > Antidiarrheal and antiemetic formulas
Traditional Chinese Medicine in Japan > Formulas > Other formulas > Formulas for treating stomatitis
Drugs listed in the Japanese Pharmacopoeia > Crude drugs

## Comment
Therapeutic category: 5200
Product: D07033<JP>

## Cross-references
PubChem: 51091375
